Organism: Homo sapiens

Ligands in cell-cell communication lists:
1. D-Glucose: listed by MEBOCOST; metabolite transporter

Receptor: SLC2A9
Protein name: Solute carrier family 2, facilitated glucose transporter member 9